SynGO synapse annotation of Rplp0
GO-CAM causal activity model. Organism: Mus musculus.
Rationale: The protein co-purifies with post-synaptic densities in a purification scheme starting from juvenile mouse hippocampus, and is identified by mass spectrometry. - The protein is listed in Sup.Table S12 tab "other fractions". 19/09/2018 Pim - Protein mentioned on row 2208 of Suppl.Table.12. Experimental description: "juvenile mouse hippocampus"

Annotated activities:
1. activity of Rplp0 [cell fractionation, mass spectrometry: PMID 25211037]
   occurs in: synapse (part of hippocampal formation) [PMID 25211037]

Gene products: Rplp0